Organism: Homo sapiens
Source: DIANA-TarBase

Experimentally supported targets (54):
- ANKHD1-EIF4EBP3 (ANKHD1-EIF4EBP3 readthrough)
- PRKAR1A (protein kinase cAMP-dependent type I regulatory subunit alpha)
- EIF5AL1 (eukaryotic translation initiation factor 5A like 1)
- REPIN1 (replication initiator 1)
- LOX (lysyl oxidase)
- CCT7 (chaperonin containing TCP1 subunit 7)
- MYH9 (myosin heavy chain 9)
- ECH1 (enoyl-CoA hydratase 1)
- TMBIM6 (transmembrane BAX inhibitor motif containing 6)
- POLDIP3 (DNA polymerase delta interacting protein 3)
- MCM4 (minichromosome maintenance complex component 4)
- ITPR3 (inositol 1,4,5-trisphosphate receptor type 3)
- MDN1 (midasin AAA ATPase 1)
- MTREX (Mtr4 exosome RNA helicase)
- RBM33 (RNA binding motif protein 33)
- AP3B1 (adaptor related protein complex 3 subunit beta 1)
- SMG6 (SMG6 nonsense mediated mRNA decay factor)
- CD81 (CD81 molecule)
- MCM5 (minichromosome maintenance complex component 5)
- H2AC8 (H2A clustered histone 8)
- KMT2B (lysine methyltransferase 2B)
- UTY (ubiquitously transcribed tetratricopeptide repeat containing, Y-linked)
- FSCN1 (fascin actin-bundling protein 1)
- CIZ1 (CDKN1A interacting zinc finger protein 1)
- CNOT1 (CCR4-NOT transcription complex subunit 1)
- COL6A1 (collagen type VI alpha 1 chain)
- DCN (decorin)
- LIF (LIF interleukin 6 family cytokine)
- YWHAH (tyrosine 3-monooxygenase/tryptophan 5-monooxygenase activation protein eta)
- THBS1 (thrombospondin 1)
- ABHD2 (abhydrolase domain containing 2, acylglycerol lipase)
- PDCD7 (programmed cell death 7)
- DDX27 (DEAD-box helicase 27)
- UBR3 (ubiquitin protein ligase E3 component n-recognin 3)
- COX5B (cytochrome c oxidase subunit 5B)
- CCND1 (cyclin D1)
- PSMB3 (proteasome 20S subunit beta 3)
- EIF3B (eukaryotic translation initiation factor 3 subunit B)
- CCN1 (cellular communication network factor 1)
- PLS3 (plastin 3)
- ACTR2 (actin related protein 2)
- PTBP1 (polypyrimidine tract binding protein 1)
- UBC (ubiquitin C)
- TTLL4 (tubulin tyrosine ligase like 4)
- LTBP1 (latent transforming growth factor beta binding protein 1)
- SLC38A2 (solute carrier family 38 member 2)
- ZNFX1 (zinc finger NFX1-type containing 1)
- PRRC2B (proline rich coiled-coil 2B)
- ATP2B4 (ATPase plasma membrane Ca2+ transporting 4)
- ECPAS (Ecm29 proteasome adaptor and scaffold)
- COL6A3 (collagen type VI alpha 3 chain)
- PTPRM (protein tyrosine phosphatase receptor type M)
- PI4KA (phosphatidylinositol 4-kinase alpha)
- SOAT1 (sterol O-acyltransferase 1)

microRNA: hsa-miR-875-3p
